Dihydroxydihydrobenzopyrenes
Homo sapiens, Comparative Toxicogenomics Database, MeSH D004101

Interactions in context:
- AKR1A1 protein results in increased reduction of and affects the activity of Dihydroxydihydrobenzopyrenes (PMID 21910479)
- AKR1B1 protein results in increased reduction of and affects the activity of Dihydroxydihydrobenzopyrenes (PMID 21910479)
- AKR1B10 protein results in increased reduction of and affects the activity of Dihydroxydihydrobenzopyrenes (PMID 21910479)
- AKR1C1 protein results in increased reduction of and affects the activity of Dihydroxydihydrobenzopyrenes (PMID 21910479)
- AKR1C2 protein results in increased reduction of and affects the activity of Dihydroxydihydrobenzopyrenes (PMID 21910479)
- AKR1C3 protein results in increased reduction of and affects the activity of Dihydroxydihydrobenzopyrenes (PMID 21910479)
- AKR1C4 protein results in increased reduction of and affects the activity of Dihydroxydihydrobenzopyrenes (PMID 21910479)
- [AKR7A2 protein co-treated with NADP] results in increased reduction of and affects the activity of Dihydroxydihydrobenzopyrenes (PMID 21910479)
- AKR7A3 protein results in increased reduction of and affects the activity of Dihydroxydihydrobenzopyrenes (PMID 21910479)
- [CBR1 protein co-treated with NADP] results in increased reduction of and affects the activity of Dihydroxydihydrobenzopyrenes (PMID 21910479)
- [NQO1 protein co-treated with NADP] results in increased reduction of and affects the activity of Dihydroxydihydrobenzopyrenes (PMID 21910479)
